RHEA:51600: toluene methyl-monooxygenase

Enzyme classification: EC 1.14.15.26, toluene methyl-monooxygenase
Equation: m-xylene + 2 reduced [2Fe-2S]-[ferredoxin] + O2 + 2 H(+) = 3-methylbenzyl alcohol + 2 oxidized [2Fe-2S]-[ferredoxin] + H2O
Participants:
- m-xylene: CHEBI:28488; formula C8H10, charge 0; SMILES Cc1cccc(C)c1
- O2 [dioxygen]: CHEBI:15379; formula O2, charge 0; SMILES O=O
- 2 x reduced [2Fe-2S]-[ferredoxin]: GENERIC:10001; reactive part [2Fe-2S](1+) (CHEBI:33738)
- 2 x H(+) [hydron]: CHEBI:15378; formula H, charge 1; SMILES [H+]
- 3-methylbenzyl alcohol: CHEBI:27995; formula C8H10O, charge 0; SMILES Cc1cccc(CO)c1
- H2O [water]: CHEBI:15377; formula H2O, charge 0; SMILES O
- 2 x oxidized [2Fe-2S]-[ferredoxin]: GENERIC:10000; reactive part [2Fe-2S](2+) (CHEBI:33737)
Reaction SMILES (left to right): CC1=CC=CC(C)=C1.S1[Fe]S[Fe+]1.S1[Fe]S[Fe+]1.O=O.[H+].[H+]>>CC1=CC=CC(CO)=C1.S1[Fe+]S[Fe+]1.S1[Fe+]S[Fe+]1.[H]O[H]
Status: approved, chemically balanced.
Cross-references: MetaCyc RXN-8578; KEGG R05443

Enzymes curated in Swiss-Prot (1 proteins, 1 organisms):
- Pseudomonas putida (Arthrobacter siderocapsulatus): xylM, Xylene/toluene monooxygenase hydroxylase component XylM (P21395; physiological direction left-to-right; experimental)

Literature: PMID:1526468, PMID:1327782, PMID:1999388, PMID:9555884
